EC 3.1.3.48: protein-tyrosine-phosphatase (BRENDA) (part 14 of 26)
Reaction: [a protein]-tyrosine phosphate + H2O = [a protein]-tyrosine + phosphate
Variants in Homo sapiens: R492L (hotspot mutant, dramatically decreased activity despite showing no significant changes in crystal structure) [Sohn 2007a]; Y497A (shows a significantly slower rate constant for association compared to that of the wild type enzyme) [Sohn 2007a]; C1239S (catalytically inactive) [Iervolino 2006]; C377S (catalytically inactive Cdc25C) [Varmeh-Ziaie 2007]; C488S (catalytically inactive Cdc25B) [Varmeh-Ziaie 2007]; C129S (decreased activity) [Yu 2007]; F28A (decreased activity) [Yu 2007]; K138A (increased activity) [Yu 2007]; L29A (decreased activity) [Yu 2007]; R33A (decreased activity) [Yu 2007]; S35E (decreased activity) [Yu 2007]; S35E/T36E (increased activity) [Yu 2007]; T36E (decreased activity) [Yu 2007]; C270A (inactive, substrate-trapping mutant of the HePTP catalytic domain (HePTP residues 44-339)) [Critton 2008]; C270S (inactive, substrate-trapping mutant of the HePTP catalytic domain (HePTP residues 44-339)) [Critton 2008]; C270S/T106D (inactive, substrate-trapping mutant of the HePTP catalytic domain (HePTP residues 44-339)) [Critton 2008]; D236A (substrate-trapping mutant of the HePTP catalytic domain (HePTP residues 44-339), shows 420fold reduced activity compared to the wild type enzyme) [Critton 2008]; D236A/C270A/Q314A (inactive, substrate-trapping mutant of the HePTP catalytic domain (HePTP residues 44-339)) [Critton 2008]; D236A/C270S/Q314A (inactive, substrate-trapping mutant of the HePTP catalytic domain (HePTP residues 44-339)) [Critton 2008]; D236A/Q314A (substrate-trapping mutant of the HePTP catalytic domain (HePTP residues 44-339), shows 1255fold reduced activity compared to the wild type enzyme) [Critton 2008]; Q314A (substrate-trapping mutant of the HePTP catalytic domain (HePTP residues 44-339), shows 13fold reduced activity compared to the wild type enzyme) [Critton 2008]; T106D (KIM-PTP specific substrate-trapping mutant, the introduced aspartate side chain facilitates the coordination of the bound peptides, thereby stabilizing the active dephosphorylation complex) [Critton 2008]; the mutants TCPTP-187 , PTP1B-186, HePTP-211, FAP-1-2364 , PTP-PEST-204 have a CCPGCC-insertion that leads to sensitisation toward fluorescein arsenical hairpin binder protein, the CCPGCC-insertion mutants PTPH1-816 and PTPalpha-406 are particularly attractive as inhibitor-sensitized enzymes in that they demonstrate kinetic parameters that are essentially indistinguishable (or marginally improved, in the case of PTPalpha-406) from the corresponding wild type enzymes in the absence of an allele-specific inhibitor [Zhang 2008a]
Variants in Homo sapiens: C459S (substrate-trapping mutant of SHP2) [Xu 2008]; D61G (the mutation causes hyperactivation of the SHP2 catalytic activity) [Xu 2008]; E76K (the mutation causes hyperactivation of the SHP2 catalytic activity, dephosphorylation of STAT5 by SHP2 E76K is delayed) [Xu 2008]; C1108S (mutant lacks catalytic activity) [Carlucci 2008]; E76K (leukemia-associated Shp2 mutant) [Hellmuth 2008]; R362K (the Shp2 mutant shows a strongly decreased affinity for the inhibitor phenylhydrazonopyrazolone sulfonate 1) [Hellmuth 2008]; E187C (site-directed mutagenesis, altered kinetics compared to the wild-type enzyme) [Zhang 2008c]; E187C/S188C (site-directed mutagenesis, altered kinetics compared to the wild-type enzyme) [Zhang 2008c]; F183C (site-directed mutagenesis, altered kinetics compared to the wild-type enzyme) [Zhang 2008c]; G184C (site-directed mutagenesis, altered kinetics compared to the wild-type enzyme) [Zhang 2008c]; development of an engineering method for insertion of a chemical off switch into the catalytically essential loop region, the socalled WPD loop, of a protein tyrosine phosphatase using a combination of point mutations and amino acid insertions, the mutants displays FlAsH-binding cysteine residues, overview. Inhibition of the FlAsH-sensitized TCPTP mutants is rapid and specific, and strong FlAsH sensitivity is observed in mutants that contain as few as two cysteine point mutations in their engineered WPD loops [Zhang 2008c]; P181C (site-directed mutagenesis, altered kinetics compared to the wild-type enzyme) [Zhang 2008c]; P181C/E187C (site-directed mutagenesis, altered kinetics compared to the wild-type enzyme) [Zhang 2008c]; P181C/P186C (site-directed mutagenesis, altered kinetics compared to the wild-type enzyme) [Zhang 2008c]; P186C (site-directed mutagenesis, altered kinetics compared to the wild-type enzyme) [Zhang 2008c]; P186C/E187C (site-directed mutagenesis, altered kinetics compared to the wild-type enzyme) [Zhang 2008c]; V185C (site-directed mutagenesis, altered kinetics compared to the wild-type enzyme) [Zhang 2008c]; knockdown of SHP-1 by small interfering RNA suppresses the effect of guggulsterone on induction of SHP-1 and on the inhibition of STAT3 activation [Ahn 2008]; knockout of isozyme p66shc significantly enhances IGF-I-dependent SHPS-1/SHP-2/Src/p52shc/Grb2 complex formation, and p52shc tyrosine phosphorylation and Grb2 association, while overexpression inhibits it, overview. Disruption of the SHP-2/SHPS-1 complex is associated with a reduction in Src and SHPS-1 as well as Src and p52shc association [Xi 2008]
Variants in Homo sapiens: knockdown of SHP-1 inhibits G1/S progression in prostate cancer cells through the regulation of components of the cell-cycle machinery. SHP-1 depletion in PC-3 cells induces by small interfering RNAs causes G1 phase cell-cycle arrest accompanied by changes in some components of the cellcycle machinery. SHP-1 knockdown increases p27Kip1 protein stability, its nuclear localization and p27 gene transcription. SHP-1 knockdown decreases the CDK6 levels, inducing retinoblastoma protein hypophosphorylation, downregulation of cyclin E and thereby a decrease in the CDK2 activity. Phenotype, overview [Rodriguez-Ubreva 2010]; up (hypoxia inducible factor-2, HIF-2, preferential activation of PTPRZ1 by HIF-2, involving ELK1, an E26 transformation-specific factor that can bind to HIF-2alpha but not HIF-1alpha. A deletion mutation of one of the two Ets binding motifs located near the principal hypoxia response element similarly decreases activation of the PTPRZ1 promoter by HIF-2. IFand Ets both bind to motifs on the PTPRZ1 promoter and cooperate inpreferential upregulation of PTPRZ1, binding of HIF-2 and ELK1 to nearby sites on the PTPRZ1 promoter region, overview) [Wang 2010]; C124S (site-directed mutagenesis, inactive mutant) [Chia 2010]; D92A (site-directed mutagenesis, the D92A mutation causes a 250 to 700fold reduction in phospholipid phosphatase activity of PTEN, the mutation perturbs the structure and function of the active site imposing significantly different impacts on the two activities of PTEN) [Chia 2010]; G129E (naturally occuring mutation, the Cowden syndrome-associated G129E mutation abrogates the phospholipid phosphatase activity but not the phosphoprotein phosphatase activity of PTEN, the mutation perturbs the structure and function of the active site imposing significantly different impacts on the two activities of PTEN, complete loss of phospholipid phosphatase activity of the G129E PTEN mutant) [Chia 2010]; the catalytically critical loop of the PTP domain, the WPD loop, can be engineered to contain cysteine-rich elements that bind the inhibitory biarsenical reagent [Chen 2010]; C195A (site-directed mutagenesis, catalytically inactive mutant comprising residues 1-294, specific interaction between the Lyp substrate-trapping mutant and SKAP-HOM) [Yu 2011]; C227S (site-directed mutagenesis, catalytically inactive mutant comprising residues 1-294, specific interaction between the Lyp substrate-trapping mutant and SKAP-HOM) [Yu 2011]
Variants in Homo sapiens: GST pull-down experiment with pervanadate-treated, to increase and preserve tyrosine phosphorylation RAW264.7 cell lysates with either GST alone, wild-type Lyp fused to GST (GST-Lyp), or the substrate-trapping fusion proteins GST-Lyp/C227S and GST-Lyp/D195A. Whereas no protein retained by GST or GST-Lyp is detectable, the GST-Lyp/C227S and GST-Lyp/D195A trapping mutants specifically bound SKAP-HOM, the failure to detect association of SKAP-HOM with wild-type Lyp indicates that the interaction between the Lyp trapping mutants and SKAP-HOM requires tyrosine phosphorylation [Yu 2011]; generation of stable cell lines expressing a short hairpin RNA targeting the phosphatase transcript and reduction of PTP1B expression levels down to 20%. Upon PTP1B overexpression, phosphorylation of PLC-gamma1 and Gab1 sharply decreases when compared with controls where PLC-gamma1 and Gab1 phosphorylations [Ferrari 2011]; C215S (phosphatase-dead mutant of PTP1B) [Harris 2013]; C216S (phosphatase-dead mutant of TCPTP) [Harris 2013]; C231S (phosphatase-dead mutant of PEST) [Harris 2013]; C433S (phosphatase-dead mutant of PTPalpha) [Harris 2013]; D182A (inactive) [Mitra 2013]; A455N/V457Y/E597D (site-directed mutagenesis, the triple mutant of the PTPepsilon D2 domain is constructed to reconstitute the residues of the PTPepsilon D1 catalytic domain that are important for phosphatase activity, resulting in only a slight increase in the phosphatase activity compared with the wild-type D2 protein. The mutant is used for structure-based drug design) [Lountos 2018]; V457Y/E597D (site-directed mutagenesis) [Lountos 2018]; V451M (site-directed mutagenesis, the mutation lies in a conserved motif adjacent to the protein tyrosine phosphatase (PTP) consensus sequence and alters catalytic function. Mutant V451M possesses increased catalytic activity as compared to the wild-type enzyme. When assayed with 4-nitrophenyl phosphatase as substrate, mutant V451M shows higher activity regardless of the pNPP substrate concentration used. The mutant shows increased thermolability compared to wild-type) [Bishop 2016]; A122F (site-directed mutagenesis, affects inhibition by abietic acid and 2-[(carboxycarbonyl)amino]-4,5,6,7-tetrahydro-thieno[2,3-c]-pyridine-3-carboxylic acid) [Hjortness 2018]; A122S (site-directed mutagenesis, affects inhibition by abietic acid) [Hjortness 2018]; A189S (site-directed mutagenesis, affects inhibition by 3-(3,5-dibromo-4-hydroxybenzoyl)-2-ethylbenzofuran-6-sulfonic acid-[4-(thiazol-2-ylsulfamyl)phenyl]-amide and 2-[(carboxycarbonyl)amino]-4,5,6,7-tetrahydro-thieno[2,3-c]-pyridine-3-carboxylic acid) [Hjortness 2018]
Variants in Homo sapiens: C92A (site-directed mutagenesis, affects inhibition by abietic acid and 2-[(carboxycarbonyl)amino]-4,5,6,7-tetrahydro-thieno[2,3-c]-pyridine-3-carboxylic acid) [Hjortness 2018]; F135Y (site-directed mutagenesis, affects inhibition by abietic acid, 3-(3,5-dibromo-4-hydroxybenzoyl)-2-ethylbenzofuran-6-sulfonic acid-[4-(thiazol-2-ylsulfamyl)phenyl]-amide, and 2-[(carboxycarbonyl)amino]-4,5,6,7-tetrahydro-thieno[2,3-c]-pyridine-3-carboxylic acid) [Hjortness 2018]; F182Y (site-directed mutagenesis, affects inhibition by abietic acid and 2-[(carboxycarbonyl)amino]-4,5,6,7-tetrahydro-thieno[2,3-c]-pyridine-3-carboxylic acid) [Hjortness 2018]; F196Y (site-directed mutagenesis, affects inhibition by abietic acid and 2-[(carboxycarbonyl)amino]-4,5,6,7-tetrahydro-thieno[2,3-c]-pyridine-3-carboxylic acid) [Hjortness 2018]; F280Y (site-directed mutagenesis, does not affect abietane-type diterpenoids as inhibitors) [Hjortness 2018]; G259S (site-directed mutagenesis, affects inhibition by 2-[(carboxycarbonyl)amino]-4,5,6,7-tetrahydro-thieno[2,3-c]-pyridine-3-carboxylic acid) [Hjortness 2018]; H175A (site-directed mutagenesis, affects inhibition by abietic acid and 2-[(carboxycarbonyl)amino]-4,5,6,7-tetrahydro-thieno[2,3-c]-pyridine-3-carboxylic acid) [Hjortness 2018]; R112A (site-directed mutagenesis, affects inhibition by abietic acid, 3-(3,5-dibromo-4-hydroxybenzoyl)-2-ethylbenzofuran-6-sulfonic acid-[4-(thiazol-2-ylsulfamyl)phenyl]-amide, and 2-[(carboxycarbonyl)amino]-4,5,6,7-tetrahydro-thieno[2,3-c]-pyridine-3-carboxylic acid) [Hjortness 2018]; V113T (site-directed mutagenesis, does not affect abietane-type diterpenoids as inhibitors) [Hjortness 2018]; Y152A/Y153A (site-directed mutagenesis, the mutation attenuates allosteric communication between the C-terminus and the WPD loop, affects inhibition by abietic acid, 3-(3,5-dibromo-4-hydroxybenzoyl)-2-ethylbenzofuran-6-sulfonic acid-[4-(thiazol-2-ylsulfamyl)phenyl]-amide, and 2-[(carboxycarbonyl)amino]-4,5,6,7-tetrahydro-thieno[2,3-c]-pyridine-3-carboxylic acid) [Hjortness 2018]; W179F (site-directed mutagenesis, the mutation in PTP1B causes only a minor reduction in kcat of about 2fold at pH 5.5, and the pH-rate profile remains fully bell-shaped. The kinetic isotopic effects are similar to those of the wild-type PTP1B showing that general acid catalysis remains effective. The affinity of the competitive inhibitors tungstate and molybdate for the active site is not affected by the W179F mutation. Crystal structures of the W179F mutant of PTP1B show the availability of both the normal loop open and closed positions, consistent with the kinetic results) [Hengge 2015]
Variants in Homo sapiens: P87C/A122C (mutant asPTP1B, design of non-natural allosteric-inhibition sites in PTPs, in which a tricysteine moiety is engineered within the PTP catalytic domain at a conserved location outside of the active site. Introduction of the tricysteine motif, which does not exist in any wild-type PTP, serves to sensitize target PTPs to inhibition by a biarsenical compound, providing a generalizable strategy for the generation of allosterically sensitized (as) PTPs. The potency, selectivity, and kinetics of asPTP inhibition can be significantly improved by exploring the inhibitory action of a range of biarsenical compounds that differ in interarsenical distance, steric bulk, and electronic structure) [Korntner 2018]; development and evaluation of a method for production and recovery of the properly folded intracellular domain of IA-2 fused to thioredoxin (TrxIA-2ic) in Escherichia coli GI698 and GI724 strains, overview [Guerra 2016]; S19A (site-directed mutagenesis, mutant PTPN12-S19A is efficient in inhibiting EGF-induced cell migration, the mutant does not produce significant differences in PTPN12's recognition of all HER2-phospho-peptides compared to wild-type PTPN12) [Li 2018]; S19E (site-directed mutagenesis, mutant PTPN12-S19E is less efficient in inhibiting EGF-induced cell migration, the mutant does not produce significant differences in PTPN12's recognition of all HER2-phospho-peptides compared to wild-type PTPN12) [Li 2018]; S39E (site-directed mutagenesis, the mutant impairs activity of PTPN12 toward all HER2-phosphopeptide by 2-3fold compared to wild-type, mutation S39E decreases the activity of PTPN12 toward all tested HER2 pY sites in vitro, the mutation directly affected the interaction between the PTPN12 and the residues flanking the pY of the HER2 phosphorylation sites) [Li 2018]; generation of the isolated intracellular catalytic domain of PTP-oc (DELTAPTP-oc) [Jiang 2015]; D811E (site-directed mutagenesis, ectopic expression of the D811E mutant form of PTPN3 does not reduce phosphorylation of substrate peptide Eps15) [Parker 2015]; H812F (site-directed mutagenesis, ectopic expression of the H812F mutant form of PTPN3 does not reduce phosphorylation of substrate peptide Eps15) [Parker 2015]; D811A/C842S (site-directed mutagenesis, analysis of binding structure of substrate Eps15846-854 compared to wild-type enzyme and enzyme PTP1B) [Chen 2015]; D811A/H812F/C842S/M883G (site-directed mutagenesis, analysis of binding structure of substrate Eps15846-854 compared to wild-type enzyme and enzyme PTP1B. THe mutant acts as a surrogate of the PTP1B active site, in complex with substrate Eps15846-854. Introduction of M883G substitution increased the flexibility of the side chain of Q886, thus facilitating interaction between F812 and the pTyr-Pro motif. In this complex structure, the phenyl side chain of F812 is shifted 3.7 A away from the active site pocket) [Chen 2015]
Variants in Homo sapiens: D811E (site-directed mutagenesis, analysis of binding structure of substrate Eps15846-854 compared to wild-type enzyme and enzyme PTP1B) [Chen 2015]; D811E/C842S (site-directed mutagenesis, analysis of binding structure of substrate Eps15846-854 compared to wild-type enzyme and enzyme PTP1B) [Chen 2015]; H812F (site-directed mutagenesis, analysis of binding structure of substrate Eps15846-854 compared to wild-type enzyme and enzyme PTP1B. The H812F mutant form of PTPN3 behaves similarly to the wild-type PTP1B, showing a 9fold increase in Km and a 3.6fold decrease in kcat relative to the wild-type PTPN3) [Chen 2015]; ectopic expression of the D811E or H812F mutant form of PTPN3 fails to reduce the level of endogenous EGFR and the phosphorylation of mitogen-activated protein kinase (MAPK) in response to EGF stimulation. Transfection of human embryonic kidney HEK293T cells with the wild-type PTPN3 significantly decreases EGF-induced Y849 phosphorylation of Eps15, whereas ectopic expression of the D811E or H812F mutant form of PTPN3 does not affect the Y849 phosphorylation levels of Eps15. In the H1975 line-derived from human non-small-cell lung cancer, in which the wild-type form of PTPN3 can downregulate EGFR signaling via dephosphorylating Eps15, ectopic expression of the D811E or H812F mutant form of PTPN3 fails to reduce the level of endogenous EGFR and the phosphorylation of mitogen-activated protein kinase (MAPK) in response to EGF stimulation [Chen 2015]; Y46A (site-directed mutagenesis, substitution of Y46 with alalnine in PTP1B results in a 380fold increase in Km using pNPP as a substrate) [Chen 2015]; Y676I (site-directed mutagenesis, analysis of binding structure of substrate Eps15846-854 compared to wild-type enzyme and enzyme PTP1B, mutant Y676I mutant loses the catalytic activity completely) [Chen 2015]
Subunits in Homo sapiens: monomer (1 * 38000, SDS-PAGE) [Roome 1988]; 35000-40000, catalytic subunit, SDS-PAGE [Tonks 1988b]; x * 16900, SDS-PAGE [Waheed 1988]; x * 77000, splicing variant SV3 of LMW-PTP, SDS-PAGE [Modesti 1998]; x * 116000, enzyme from A172 cells, SDS-PAGE [Gu 1996]; x * 185000, receptor tyrosine phosphatase, SDS-PAGE [Sorio 1995]; monomer (1 * 63000, SHPTP1, full length enzyme, SDS-PAGE) [Pei 1993]; monomer (1 * 45000, SHPTP1 catalytic domain, SDS-PAGE) [Pei 1993]; monomer (1 * 38500, deduced from gene sequence) [Romsicki 2003a]; overview on structural properties [Kolmodin 2001]; monomer (1 * 68000, SDS-PAGE) [Qi 2002]; consist of N-terminal phosphatase domain plus a 132-residue long C-terminal end with no known motifs [Wabakken 2002]; x * 68000, SDS-PAGE [Lin 2004]; monomer (crystallization data and analytical ultracentrifugation, D1 domain) [Eswaran 2006a]; monomer (x-ray crystallography) [Eswaran 2006b]; monomer (in solution, gel filtration chromatography and dynamic light scattering) [Kim 2007]; ED-Eya2 shows a helix-bundle motif that elongated along the back of the catalytic site [Jung 2010]; PTPB1 possesses a P-loop, a WPD-loop, a Q-loop, a Lys-loop, and a pTyr-recognition loop, that show conformational changes during formation of the transition state [Brandao 2010]; SHP-1 contains two N-terminal-located SH2 domains [Rodriguez-Ubreva 2010]; the receptor PTPepsilon is located in the plasma membrane and possesses a small extracellular domain, a membrane-spanning domain and two tandem cytoplasmic domains, D1 and D2 [Lountos 2018]; unlike the catalytic domain of SHP-1 (SHP-1cat), full-length SHP-1 is a multi-domain enzyme that contains two Src-homology 2 (SH2) domains in addition to its PTP domain [Bishop 2016]; x * 34267, recombinant His-tagged enzyme, mass spectrometry [Srinivasan 2016]; receptor protein tyrosine phosphatase subtype delta has a cell adhesion extracellular domain and two cytoplasmic protein tyrosine phosphatase (PTP) domains [Srinivasan 2016]; monomer (1 * 55209-55943, recombinant thioredoxin-fused enzyme, mass spectrometry) [Guerra 2016]; osteoclastic protein tyrosine phosphatase (PTP-oc) is a structurally unique transmembrane protein tyrosine phosphatase (PTP) that contains only a relatively small intracellular PTP catalytic domain, does not have an extracellular domain, and lacks a signal peptide proximal to the N-terminus [Jiang 2015]
Molecular weight in Homo sapiens: 38000 Da (1 * 38000, SDS-PAGE) [Roome 1988]; 40000 Da (gel filtration) [Roome 1988, Romsicki 2003a]; 16900 Da (x * 16900, SDS-PAGE) [Waheed 1988]; 68000 Da (PTP2C, gel filtration) [Zhao 1994]; 76770 Da (splicing variant SV3 of LMW-PTP, calculation from nucleotide sequence) [Modesti 1998]; 77000 Da (x * 77000, splicing variant SV3 of LMW-PTP, SDS-PAGE) [Modesti 1998]; 116000 Da (x * 116000, enzyme from A172 cells, SDS-PAGE) [Gu 1996]; 185000 Da (x * 185000, receptor tyrosine phosphatase, SDS-PAGE) [Sorio 1995]; 45000 Da (1 * 45000, SHPTP1 catalytic domain, SDS-PAGE) [Pei 1993]; 53000 Da (SHPTP1, catalytic domain, gel filtration) [Pei 1993]; 63000 Da (1 * 63000, SHPTP1, full length enzyme, SDS-PAGE) [Pei 1993]; 72000 Da (SHPTP1, full length enzyme, gel filtration) [Pei 1993]; 38500 Da (1 * 38500, deduced from gene sequence) [Romsicki 2003a]; 68000 Da (gel filtration) [Qi 2002]; 68000 Da (x * 68000, SDS-PAGE) [Lin 2004]; 80000 Da (SDS-PAGE) [Forte 2008]; 50000 Da (SDS-PAGE) [Nascimento 2006]; 37000 Da (non-specific proteolytic cleavage of PTP1B yields a band migrating at approximately 37000 Da, SDS-PAGE) [Ishino 2008]; 46000 Da (truncated form of PTP1B that is missing the COOH-terminal hydrophobic domain, SDS-PAGE) [Ishino 2008]; 48000 Da (truncated form of PTP1B that is missing the COOH-terminal hydrophobic domain, SDS-PAGE) [Ishino 2008]; 50000 Da (full-length PTP1B, SDS-PAGE) [Ishino 2008]; 55209-55943 Da (recombinant monomeric thioredoxin-fused enzyme, mass spectrometry) [Guerra 2016]; 64816 Da (recombinant monomeric thioredoxin-fused enzyme, gel filtration) [Guerra 2016]

References:
[Roome 1988] Roome, J.; O'Hare, T.; Pilch, P.F.; Brautigan, D.L. Protein phosphotyrosine phosphatase purified from the particulate fraction of human placenta dephosphorylates insulin and growth-factor receptors (1988), Biochem. J., 256, 493-500.
[Tonks 1988b] Tonks, N.K.; Diltz, C.D.; Fischer, E.H. Purification of the major protein-tyrosine-phosphatases of human placenta (1988), J. Biol. Chem., 263, 6722-6730.
[Waheed 1988] Waheed, A.; Laidler, P.M.; Wo, Y.Y.P.; Van Etten, R.L. Purification and physicochemical characterization of a human placental acid phosphatase possessing phosphotyrosyl protein phosphatase activity (1988), Biochemistry, 27, 4265-4273.
[Zhao 1994] Zhao, Z.; Laroque, R.; Ho, W.T.; Fischer, E.H.; Shen, S.H. Purification and characterization of PTP2C, a widely distributed protein tyrosine phosphatase containing two SH2 domains (1994), J. Biol. Chem., 269, 8780-8785.
[Modesti 1998] Modesti, A.; Marzocchini, R.; Raugei, G.; Chiti, F.; Sereni, A.; Magherini, F.; Ramponi, G. Cloning, expression and characterization of new human low Mr phosphotyrosine protein phosphatase originating by alternative splicing (1998), FEBS Lett., 431, 111-115.
[Gu 1996] Gu, M.; Majerus, P.W. The properties of the protein tyrosine phosphatase PTPMEG (1996), J. Biol. Chem., 271, 27751-27759.
[Sorio 1995] Sorio, C.; Mendrola, J.; Lou, Z.; LaForgia, S.; Croce, C.M.; Huebner, K. Characterization of the receptor protein tyrosine phosphatase gene product PTPgamma: binding and activation by triphosphorylated nucleotides (1995), Cancer Res., 55, 4855-4864.
[Pei 1993] Pei, D.; Neel, B.G.; Walsh, C.T. Overexpression, purification, and characterization of SHPTPa, a src homology 2-containing protein-tyrosine-phosphatase (1993), Proc. Natl. Acad. Sci. USA, 90, 1092-1096.
[Romsicki 2003a] Romsicki, Y.; Kennedy, B.P.; Asante-Appiah, E. Purification and characterization of T cell protein tyrosine phosphatase reveals significant functional homology to protein tyrosine phosphatase-1B (2003), Arch. Biochem. Biophys., 414, 40-50.
[Kolmodin 2001] Kolmodin, K.; Aqvist, J. The catalytic mechanism of protein tyrosine phosphatases revisited (2001), FEBS Lett., 498, 208-213.
[Qi 2002] Qi, Y.; Zhao, R.; Cao, H.; Sui, X.; Krantz, S.B.; Zhao, Z.J. Purification and characterization of protein tyrosine phosphatase PTP-MEG2 (2002), J. Cell. Biochem., 86, 79-89.
[Wabakken 2002] Wabakken, T.; Hauge, H.; Funderud, S.; Aasheim, H.C. Characterization, expression and functional aspects of a novel protein tyrosine phosphatase epsilon isoform (2002), Scand. J. Immunol., 56, 276-285.
[Lin 2004] Lin, S.Y.; Raval, S.; Zhang, Z.; Deverill, M.; Siminovitch, K.A.; Branch, D.R.; Haimovich, B. The protein-tyrosine phosphatase SHP-1 regulates the phosphorylation of alpha-actinin (2004), J. Biol. Chem., 279, 25755-25764.
[Eswaran 2006a] Eswaran, J.; Debreczeni, J.E.; Longman, E.; Barr, A.J.; Knapp, S. The crystal structure of human receptor protein tyrosine phosphatase kappa phosphatase domain 1 (2006), Protein Sci., 15, 1500-1505.
[Eswaran 2006b] Eswaran, J.; von Kries, J.P.; Marsden, B.; Longman, E.; Debreczeni, J.E.; Ugochukwu, E.; Turnbull, A.; Lee, W.H.; Knapp, S.; Barr, A.J. Crystal structures and inhibitor identification for PTPN5, PTPRR and PTPN7: a family of human MAPK-specific protein tyrosine phosphatases (2006), Biochem. J., 395, 483-491.
[Sohn 2007a] Sohn, J.; Buhrman, G.; Rudolph, J. Kinetic and structural studies of specific protein-protein interactions in substrate catalysis by Cdc25B phosphatase (2007), Biochemistry, 46, 807-818.
[Forte 2008] Forte, E.; Orsatti, L.; Talamo, F.; Barbato, G.; De Francesco, R.; Tomei, L. Ezrin is a specific and direct target of protein tyrosine phosphatase PRL-3 (2008), Biochim. Biophys. Acta, 1783, 334-344.
[Iervolino 2006] Iervolino, A.; Iuliano, R.; Trapasso, F.; Viglietto, G.; Melillo, R.M.; Carlomagno, F.; Santoro, M.; Fusco, A. The receptor-type protein tyrosine phosphatase J antagonizes the biochemical and biological effects of RET-derived oncoproteins (2006), Cancer Res., 66, 6280-6287.
[Nascimento 2006] Nascimento, M.; Zhang, W.W.; Ghosh, A.; Houston, D.R.; Berghuis, A.M.; Olivier, M.; Matlashewski, G. Identification and characterization of a protein-tyrosine phosphatase in Leishmania: Involvement in virulence (2006), J. Biol. Chem., 281, 36257-36268.
[Varmeh-Ziaie 2007] Varmeh-Ziaie, S.; Manfredi, J.J. The dual specificity phosphatase Cdc25B, but not the closely related Cdc25C, is capable of inhibiting cellular proliferation in a manner dependent upon its catalytic activity (2007), J. Biol. Chem., 282, 24633-24641.
[Yu 2007] Yu, X.; Sun, J.P.; He, Y.; Guo, X.; Liu, S.; Zhou, B.; Hudmon, A.; Zhang, Z.Y. Structure, inhibitor, and regulatory mechanism of Lyp, a lymphoid-specific tyrosine phosphatase implicated in autoimmune diseases (2007), Proc. Natl. Acad. Sci. USA, 104, 19767-19772.
[Kim 2007] Kim, S.J.; Jeong, D.G.; Yoon, T.S.; Son, J.H.; Cho, S.K.; Ryu, S.E.; Kim, J.H. Crystal structure of human TMDP, a testis-specific dual specificity protein phosphatase: implications for substrate specificity (2007), Proteins, 66, 239-245.
[Critton 2008] Critton, D.A.; Tortajada, A.; Stetson, G.; Peti, W.; Page, R. Structural basis of substrate recognition by hematopoietic tyrosine phosphatase (2008), Biochemistry, 47, 13336-13345.
[Zhang 2008a] Zhang, X.Y.; Chen, V.L.; Rosen, M.S.; Blair, E.R.; Lone, A.M.; Bishop, A.C. Allele-specific inhibition of divergent protein tyrosine phosphatases with a single small molecule (2008), Bioorg. Med. Chem., 16, 8090-8097.
[Xu 2008] Xu, D.; Qu, C.K. Protein tyrosine phosphatases in the JAK/STAT pathway (2008), Front. Biosci., 13, 4925-4932.
[Carlucci 2008] Carlucci, A.; Gedressi, C.; Lignitto, L.; Nezi, L.; Villa-Moruzzi, E.; Avvedimento, E.V.; Gottesman, M.; Garbi, C.; Feliciello, A. Protein-tyrosine phosphatase PTPD1 regulates focal adhesion kinase autophosphorylation and cell migration (2008), J. Biol. Chem., 283, 10919-10929.
[Ishino 2008] Ishino, Y.; Zhu, C.; Harris, D.L.; Joyce, N.C. Protein tyrosine phosphatase-1B (PTP1B) helps regulate EGF-induced stimulation of S-phase entry in human corneal endothelial cells (2008), Mol. Vis., 14, 61-70.
[Hellmuth 2008] Hellmuth, K.; Grosskopf, S.; Lum, C.T.; Wuertele, M.; Roeder, N.; von Kries, J.P.; Rosario, M.; Rademann, J.; Birchmeier, W. Specific inhibitors of the protein tyrosine phosphatase Shp2 identified by high-throughput docking (2008), Proc. Natl. Acad. Sci. USA, 105, 7275-7280.
[Zhang 2008c] Zhang, X.Y.; Bishop, A.C. Engineered inhibitor sensitivity in the WPD loop of a protein tyrosine phosphatase (2008), Biochemistry, 47, 4491-4500.
[Ahn 2008] Ahn, K.S.; Sethi, G.; Sung, B.; Goel, A.; Ralhan, R.; Aggarwal, B.B. Guggulsterone, a farnesoid X receptor antagonist, inhibits constitutive and inducible STAT3 activation through induction of a protein tyrosine phosphatase SHP-1 (2008), Cancer Res., 68, 4406-4415.
[Jung 2010] Jung, S.K.; Jeong, D.G.; Chung, S.J.; Kim, J.H.; Park, B.C.; Tonks, N.K.; Ryu, S.E.; Kim, S.J. Crystal structure of ED-Eya2: insight into dual roles as a protein tyrosine phosphatase and a transcription factor (2010), FASEB J., 24, 560-569.
[Brandao 2010] Brandao, T.A.; Hengge, A.C.; Johnson, S.J. Insights into the reaction of protein tyrosine phosphatase 1B. Crystal structures for transition-state analogs of both catalytic steps (2010), J. Biol. Chem., 285, 15874-15883.
[Xi 2008] Xi, G.; Shen, X.; Clemmons, D.R. p66shc negatively regulates insulin-like growth factor I signal transduction via inhibition of p52shc binding to Src homology 2 domain-containing protein tyrosine phosphatase substrate-1 leading to impaired growth factor receptor-bound protein-2 membrane (2008), Mol. Endocrinol., 22, 2162-2175.
[Rodriguez-Ubreva 2010] Rodriguez-Ubreva, F.J.; Cariaga-Martinez, A.E.; Cortes, M.A.; Romero-De Pablos, M.; Ropero, S.; Lopez-Ruiz, P.; Colas, B. Knockdown of protein tyrosine phosphatase SHP-1 inhibits G1/S progression in prostate cancer cells through the regulation of components of the cell-cycle machinery (2010), Oncogene, 29, 345-355.
[Wang 2010] Wang, V.; Davis, D.A.; Veeranna, R.P.; Haque, M.; Yarchoan, R. Characterization of the activation of protein tyrosine phosphatase, receptor-type, Z polypeptide 1 (PTPRZ1) by hypoxia inducible factor-2 alpha (2010), PLoS ONE, 5, e9641.
[Chia 2010] Chia, J.Y.; Gajewski, J.E.; Xiao, Y.; Zhu, H.J.; Cheng, H.C. Unique biochemical properties of the protein tyrosine phosphatase activity of PTEN-demonstration of different active site structural requirements for phosphopeptide and phospholipid phosphatase activities of PTEN (2010), Biochim. Biophys. Acta, 1804, 1785-1795.
[Chen 2010] Chen, V.L.; Bishop, A.C. Chemical rescue of protein tyrosine phosphatase activity (2010), Chem. Commun. (Camb. ), 46, 637-639.
[Yu 2011] Yu, X.; Chen, M.; Zhang, S.; Yu, Z.H.; Sun, J.P.; Wang, L.; Liu, S.; Imasaki, T.; Takagi, Y.; Zhang, Z.Y. Substrate specificity of lymphoid-specific tyrosine phosphatase (Lyp) and identification of Src kinase-associated protein of 55 kDa homolog (SKAP-HOM) as a Lyp substrate (2011), J. Biol. Chem., 286, 30526-30534.
[Ferrari 2011] Ferrari, E.; Tinti, M.; Costa, S.; Corallino, S.; Nardozza, A.P.; Chatraryamontri, A.; Ceol, A.; Cesareni, G.; Castagnoli, L. Identification of new substrates of the protein-tyrosine phosphatase PTP1B by Bayesian integration of proteome evidence (2011), J. Biol. Chem., 286, 4173-4185.
[Harris 2013] Harris, L.K.; Frumm, S.M.; Bishop, A.C. A general assay for monitoring the activities of protein tyrosine phosphatases in living eukaryotic cells (2013), Anal. Biochem., 435, 99-105.
[Mitra 2013] Mitra, A.; Sasikumar, K.; Parthasaradhi, B.V.; Radha, V. The tyrosine phosphatase TC48 interacts with and inactivates the oncogenic fusion protein BCR-Abl but not cellular Abl (2013), Biochim. Biophys. Acta, 1832, 275-284.
[Lountos 2018] Lountos, G.; Kurussi, S.; Zhao, B.; Dyas, B.; Burke, T.J.; Ulrich, R.; Waugh, D. High-resolution crystal structures of the D1 and D2 domains of protein tyrosine phosphatase epsilon for structure-based drug design (2018), Acta Crystallogr. Sect. D, 74, 1015-1026 .
[Bishop 2016] Bishop, A.C. A missense methionine mutation augments catalytic activity but reduces thermal stability in two protein tyrosine phosphatases (2016), Biochem. Biophys. Res. Commun., 481, 153-158 .
[Srinivasan 2016] Srinivasan, B.; Marks, H.; Mitra, S.; Smalley, D.M.; Skolnick, J. Catalytic and substrate promiscuity distinct multiple chemistries catalysed by the phosphatase domain of receptor protein tyrosine phosphatase (2016), Biochem. J., 473, 2165-2177 .
[Hjortness 2018] Hjortness, M.; Riccardi, L.; Hongdusit, A.; Ruppe, A.; Zhao, M.; Kim, E.; Zwart, P.; Sankaran, B.; Arthanari, H.; Sousa, M.; De Vivo, M.; Fox, J. Abietane-type diterpenoids inhibit protein tyrosine phosphatases by stabilizing an inactive enzyme conformation (2018), Biochemistry, 57, 5886-5896 .
[Hengge 2015] Hengge, A.C. Kinetic isotope effects in the characterization of catalysis by protein tyrosine phosphatases (2015), Biochim. Biophys. Acta, 1854, 1768-1775 .
[Korntner 2018] Korntner, S.; Pomorski, A.; Krezel, A.; Bishop, A.C. Optimized allosteric inhibition of engineered protein tyrosine phosphatases with an expanded palette of biarsenical small molecules (2018), Bioorg. Med. Chem., 26, 2610-2620 .
[Guerra 2016] Guerra, L.L.; Faccinetti, N.I.; Trabucchi, A.; Rovitto, B.D.; Sabljic, A.V.; Poskus, E.; Iacono, R.F.; Valdez, S.N. Novel prokaryotic expression of thioredoxin-fused insulinoma associated protein tyrosine phosphatase 2 (IA-2), its characterization and immunodiagnostic application (2016), BMC Biotechnol., 16, 84 .
[Li 2018] Li, H.; Yang, D.; Ning, S.; Xu, Y.; Yang, F.; Yin, R.; Feng, T.; Han, S.; Guo, L.; Zhang, P.; Qu, W.; Guo, R.; Song, C.; Xiao, P.; Zhou, C.; Xu, Z.; Sun, J.P.; Yu, X. Switching of the substrate specificity of protein tyrosine phosphatase N12 by cyclin-dependent kinase 2 phosphorylation orchestrating 2 oncogenic pathways (2018), FASEB J., 32, 73-82 .
[Jiang 2015] Jiang, H.; Sui, Y.; Cui, Y.; Lin, P.; Li, W.; Xing, S.; Wang, D.; Hu, M.; Fu, X. Expression, purification, and characterization of human osteoclastic protein-tyrosine phosphatase catalytic domain in Escherichia coli (2015), Protein Expr. Purif., 107, 7-12 .
[Parker 2015] Parker, E.J. The molecular basis for the substrate specificity of protein tyrosine phosphatase PTPN3 (2015), Structure, 23, 608-609 .
[Chen 2015] Chen, K.E.; Li, M.Y.; Chou, C.C.; Ho, M.R.; Chen, G.C.; Meng, T.C.; Wang, A.H. Substrate specificity and plasticity of FERM-containing protein tyrosine phosphatases (2015), Structure, 23, 653-664 .